2-(bromoacetylamino)fluorene
Cricetinae, Comparative Toxicogenomics Database, MeSH C075748

2-(bromoacetylamino)fluorene results in decreased activity of protein:
- NAT1 (PMID 14714730)
